Relations of Homo sapiens EPB41L4A in Comparative Toxicogenomics Database, through Pathway Commons
Gene-to-gene relations here were derived automatically, often by joining two papers through a shared chemical. They need not mean that one gene acts on the other.

EPB41L4A is affected by 17beta-estradiol [PMID 17404688, 20823114]; CGP 52608 [PMID 28238834]; N(alpha)-methyl-L-tryptophan [PMID 31054353]; afimoxifene [PMID 21233418]; aflatoxin B1 [PMID 27153756, 30157460]; all-trans-retinoic acid [PMID 20488242, 21934132]; benzo[a]pyrene [PMID 22316170, 27901495, 30157460]; benzo[a]pyrene diol epoxide I [PMID 20382639]; bisphenol A [PMID 22574217, 25181051, 26063408, 27685785, 32145629]; bucladesine [PMID 20823114]; butanal [PMID 26079696]; crocidolite asbestos [PMID 25351596, 29279043]; estrogen [PMID 21233418]; iron dichloride [PMID 35984750]; medroxyprogesterone acetate [PMID 20823114]; methylmercury chloride [PMID 28001369]; progesterone [PMID 17404688]; silicon dioxide [PMID 25351596, 25895662]; sulforaphane [PMID 31838189]; sunitinib [PMID 31533062]; thimerosal [PMID 27188386]; trichostatin A [PMID 24935251]; urethane [PMID 28818685]; valproic acid [PMID 23179753, 24383497, 24935251, 25979313, 27188386, 29154799].
EPB41L4A is in a complex with RORA.